Sulfite metabolism in Escherichia coli C
Subsystem of iEC1344_C, a genome-scale metabolic model of Escherichia coli C. It holds 1 reaction and 1 gene.
The model file names no subsystems; reactions are grouped by the subsystem or pathway that their identifiers have in BiGG, VMH, KEGG or MetaCyc, so a group may be only a fragment of its pathway.

reaction | equation | compartment | EC | gene rule | PMID
CYANST: Cyanide sulfurtransferase | Hydrogen cyanide + Thiosulfate -> H+ + Sulfite + Thiocyanate | cytosol | 2.8.1.1 | GlpE [locus_2372] | -